MNXR138770: RE2868

Reaction: L-dehydroascorbic acid + 11-hydroxy-E4-neuroprostane + H2O = 11-hydroperoxy-H4-neuroprostane + H(+) + L-ascorbate
Mass and charge balanced.
Compounds:
- L-dehydroascorbic acid (MNXM1108062; chebi:27956), C6H6O6, charge 0, SMILES O=C1O[C@H]([C@@H](O)CO)C(=O)C1=O
- 11-hydroxy-E4-neuroprostane (MNXM165516; biggM:CE6456), C22H31O5, charge -1, SMILES CC/C=C\C/C=C\C/C=C\CC(O)/C=C/[C@H]1C(O)CC(=O)[C@H]1CCC(=O)[O-]
- H2O (WATER; mnx:WATER), H2O, charge 0, SMILES [H]O[H]
- 11-hydroperoxy-H4-neuroprostane (MNXM163637; biggM:CE6446), C22H31O6, charge -1, SMILES CC/C=C\C/C=C\C/C=C\CC(/C=C/[C@H]1C2CC(OO2)[C@H]1CCC(=O)[O-])OO
- H(+) (MNXM1; mnx:PROTON), H, charge 1, SMILES [H+]
- L-ascorbate (MNXM727871; chebi:38290), C6H7O6, charge -1, SMILES O=C1O[C@H]([C@@H](O)CO)C([O-])=C1O

The same reaction in each source database:
- BiGG RE2868C (RE2868): H2O H2O + Dehydroascorbate + 11-hydroxy-E4-neuroprostane = L-Ascorbate + 11-hydroperoxy-H4-neuroprostane
